Pathway: glycerophospholipid metabolism
Organism: Nitrobacter winogradskyi (strain ATCC 25391 / DSM 10237 / CIP 104748 / NCIMB 11846 / Nb-255)

Class: Membrane lipid metabolism

Member: Glycerol-3-phosphate dehydrogenase [NAD(P)+], gene gpsA (Nwi_0469), UniProt Q3SVF5, EC 1.1.1.94
  dihydroxyacetone phosphate + NADH + H(+) => sn-glycerol 3-phosphate + NAD(+) [RHEA:11092]
  dihydroxyacetone phosphate + NADPH + H(+) => sn-glycerol 3-phosphate + NADP(+) [RHEA:11096]
  Location: Cytoplasm
  Function: Catalyzes the reduction of the glycolytic intermediate dihydroxyacetone phosphate (DHAP) to sn-glycerol 3-phosphate (G3P), the key precursor for phospholipid synthesis.
  Evidence for the pathway: by sequence model
